Organism: Homo sapiens

Complexes listed under this subunit:
1. [this subunit] x3 [PDB; PDB:6y2c, PDB:4lij, PDB:6y2d]

Subunit: FUBP1